Organism: Mus musculus

Ligands in cell-cell communication lists:
Lama1 (Laminin subunit alpha-1): listed by Cain 2020, CellTalkDB, ConnectomeDB2025, NicheNet v1, Skelly 2018; inferred from the human pair; PMID 10842354, 7699012, 7721947
Lama2 (Laminin subunit alpha-2): listed by Cain 2020, CellTalkDB, ConnectomeDB2025, NicheNet v1, Skelly 2018; inferred from the human pair; predicted; PMID 9118224, 7721947
Lamc2 (Laminin subunit gamma-2): listed by Cain 2020, CellTalkDB, ConnectomeDB2025, NicheNet v1, Skelly 2018; inferred from the human pair; PMID 10842354, 16413178
Lama5 (Laminin subunit alpha-5): listed by Cain 2020, CellTalkDB, ConnectomeDB2025, Skelly 2018; inferred from the human pair; PMID 19087978, 18973515, 16365040, 16413178
Lamb1 (Laminin subunit beta-1): listed by Cain 2020, ConnectomeDB2025, NicheNet v1, Skelly 2018; inferred from the human pair; predicted; PMID 16413178, 7699012, 7721947
Lamb3 (Laminin subunit beta-3): listed by Cain 2020, ConnectomeDB2025, Skelly 2018; inferred from the human pair; PMID 16413178
Lamc1 (Laminin subunit gamma-1): listed by Cain 2020, ConnectomeDB2025, Skelly 2018; inferred from the human pair; PMID 7699012
Lamc3 (Laminin subunit gamma-3): listed by Cain 2020, NicheNet v1, Skelly 2018
Lgals3 (Galectin-3): listed by CellTalkDB, ConnectomeDB2025, NicheNet v1; inferred from the human pair; predicted; PMID 29549127
Dusp18 (Dual specificity protein phosphatase 18): listed by Cain 2020, NicheNet v1
Ecm1 (Extracellular matrix protein 1): listed by ConnectomeDB2025, LIANA mouse consensus; inferred from the human pair; PMID 29059156
Lama3 (Laminin subunit alpha-3): listed by CellTalkDB, ConnectomeDB2025; inferred from the human pair; PMID 9118224, 16413178, 16571677
Lamb2 (Laminin subunit beta-2): listed by ConnectomeDB2025, NicheNet v1; inferred from the human pair; predicted; PMID 16413178, 7721947
Cadm1 (Cell adhesion molecule 1): listed by NicheNet v1; predicted
Cadm2 (Cell adhesion molecule 2): listed by NicheNet v1; predicted
Cadm3 (Cell adhesion molecule 3): listed by NicheNet v1; predicted
Cadm4 (Cell adhesion molecule 4): listed by NicheNet v1; predicted
Cx3cl1 (Fractalkine): listed by NicheNet v1; predicted
Flrt2 (Leucine-rich repeat transmembrane protein FLRT2): listed by ConnectomeDB2025; inferred from the human pair; PMID 38587072
Igf1 (Insulin-like growth factor 1): listed by ConnectomeDB2025; inferred from the human pair; PMID 22351760
Igf2 (Insulin-like growth factor 2): listed by ConnectomeDB2025; inferred from the human pair; PMID 28873464
Nrg1 (Pro-neuregulin-1, membrane-bound isoform): listed by ConnectomeDB2025; inferred from the human pair; PMID 20682778
Ntn1 (Netrin-1): listed by NicheNet v1; predicted
Pik3cb (Phosphatidylinositol 4,5-bisphosphate 3-kinase catalytic subunit beta isoform): listed by NicheNet v1; predicted

Receptor: Itgb4
Protein name: Integrin beta-4